Multidrug resistance-associated protein 6 (gene ABCC6, UniProt O95255, HMDBP01859, locus 16p13.1); also called ATP-binding cassette sub-family C member 6, Anthracycline resistance-associated protein, MOAT-E, Multi-specific organic anion transporter E

Organism: Homo sapiens
Type: transporter
EC: 7.6.2.-, 7.6.2.3
Location: Membrane; Multi-pass membrane protein
General function: Involved in ATP binding
Specific function: May participate directly in the active transport of drugs into subcellular organelles or influence drug distribution indirectly. Transports glutathione conjugates as leukotriene-c4 (LTC4) and N-ethylmaleimide S-glutathione (NEM-GS)
Domains: ABC_tran (PF00005), ABC_membrane (PF00664)

Associated metabolites
Teniposide (PMID 12414644); Cisplatin (PMID 12414644); Vinblastine (PMID 12069597); Daunorubicin (PMID 12414644); Etoposide (PMID 12069597, 12414644); Dactinomycin (PMID 12414644); Doxorubicin (PMID 12069597, 12414644); Probenecid (PMID 11880368); Sulfinpyrazone (PMID 12527806); N-ethylmaleimide

Gene Ontology
Component: cell part; membrane part; intrinsic to membrane; integral to membrane
Function: hydrolase activity, acting on acid anhydrides, in phosphorus-containing anhydrides; pyrophosphatase activity; nucleoside-triphosphatase activity; transmembrane transporter activity; atpase activity; active transmembrane transporter activity; primary active transmembrane transporter activity; p-p-bond-hydrolysis-driven transmembrane transporter activity; atpase activity, coupled to transmembrane movement of substances; binding; nucleotide binding; catalytic activity; hydrolase activity; nucleoside binding; purine nucleoside binding; adenyl nucleotide binding; adenyl ribonucleotide binding; atp binding; hydrolase activity, acting on acid anhydrides; transporter activity
Process: establishment of localization; transport; transmembrane transport

References
PMID 17924679, PMID 19413330, PMID 15616553, PMID 18987736, PMID 10493829, PMID 10835642, PMID 10811882, PMID 9892204, PMID 10424734, PMID 11880368, PMID 11427982, PMID 12901863, PMID 10913334, PMID 11058917, PMID 10954200, PMID 11536079, PMID 11702217, PMID 11776382